Type: protein
Organism: Homo sapiens

Curated causal relations that act on it:
- Ub:E1 (UBA1 substrate) (complex: UBA1, Ubiquitin) up-regulates the activity of [this protein] by ubiquitination.
  Evidence (PMID 34199813; Homo sapiens): The ubiquitination process is mediated sequentially by three classes of enzymes consisting of a Ub-activating enzyme E1, a Ub-conjugating enzyme E2, and a Ub ligase E3. Ub is first activated by E1 in an adenosine 5′-triphosphate (ATP)-dependent manner t
- Ub:E1 (UBA6 substrate) (complex: UBA6, Ubiquitin) up-regulates the activity of [this protein] by ubiquitination.
  Evidence (PMID 34199813; Homo sapiens): The ubiquitination process is mediated sequentially by three classes of enzymes consisting of a Ub-activating enzyme E1, a Ub-conjugating enzyme E2, and a Ub ligase E3. Ub is first activated by E1 in an adenosine 5′-triphosphate (ATP)-dependent manner t

Regulated entity: UBE2E1
Identifier: P51965
Protein name: Ubiquitin-conjugating enzyme E2 E1